EC 3.1.1.73: feruloyl esterase (BRENDA) (part 7 of 13)
Reaction: feruloyl-polysaccharide + H2O = ferulate + Polysaccharide

Fazary, A.E.; Ju, Y.H. Production, partial purification and characterization of feruloyl esterase by Aspergillus awamori in submerged fermentation (2008), Biotechnol. J., 3, 1264-1275.
Organisms: Aspergillus awamori, Aspergillus awamori IFO 4033
Storage: -20°C, 4 months [Aspergillus awamori]; at room temperature, after 2 days feruloyl esterases enzyme loses about 15% of its initial activity and only about one third of the initial activity remains at the end of 1 week, on refrigeration, no apparent loss of activity is found up to 4 weeks, but after 4 weeks a marginal decrease in activity (5-10%) is found. The enzyme retains almost its full activity when stored deep frozen (-20°C) for up to 4 months. [Aspergillus awamori]
Purification: by centrifugation and dialysis, anion exchange chromatography and ammonium sulfate fractionation, to homogeneity, between 5.7fold and 8.3fold, and with a yield between 30-44% dependent on the carbon source [Aspergillus awamori]; ion exchange chromatography and microfiltration to homogeneity, salting-out using ammonium sulfate [Aspergillus awamori]
Application: biofuel production (The biorefining of crop components, such as starch, grain fiber, and crop residues to fermentable substrates for the production of high-value products, such as ethanol and butanol, provides a source of renewable energy) [Aspergillus awamori]; food industry (release of phenolic acids) [Aspergillus awamori]; paper production (This enzyme reaction is one of the controlling factors for increasing the extent of degradation of lignocellulosic biomass for bioenergy conversion, and the manufacture of pulp and paper) [Aspergillus awamori]; pharmacology (release of phenolic acids) [Aspergillus awamori]
Names used: feruloyl esterase [Aspergillus awamori]

Matsuo, T.; Kobayashi, T.; Kimura, Y.; Tsuchiyama, M.; Oh, T.; Sakamoto, T.; Adachi, S. Synthesis of glyceryl ferulate by immobilized ferulic acid esterase (2008), Biotechnol. Lett., 30, 2151-2156.
Organisms: Aspergillus niger
Substrates and products: glycerol + ferulic acid -> glyceryl ferulate + H2O
Temperature optimum: 50 °C (immobilized enzyme)
Names used: ferulic acid esterase

Benoit, I.; Danchin, E.G.; Bleichrodt, R.; Vries, R.P. Biotechnological applications and potential of fungal feruloyl esterases based on prevalence, classification and biochemical diversity (2008), Biotechnol. Lett., 30, 387-396.
Organisms: Aspergillus niger, Aspergillus oryzae, Penicillium brevicompactum, Thermothelomyces heterothallicus, Piromyces sp. 'equi', Piromyces sp. E2, Talaromyces stipitatus
Protein: ESTA (Q9Y871) [Piromyces sp. 'equi']; Q870B0 [Piromyces sp. E2]; faeC (Q70Y21) [Talaromyces stipitatus]
Substrates and products: methyl caffeate + H2O -> caffeic acid + methanol [Piromyces sp. 'equi']; methyl caffeate + H2O -> caffeate + methanol [Talaromyces stipitatus, Thermothelomyces heterothallicus]; methyl ferulate + H2O -> ferulic acid + methanol [Aspergillus niger, Talaromyces stipitatus, Thermothelomyces heterothallicus, Penicillium brevicompactum]; methyl p-coumarate + H2O -> p-coumaric acid + methanol [Talaromyces stipitatus, Thermothelomyces heterothallicus, Penicillium brevicompactum, Piromyces sp. 'equi']; methyl sinapate + H2O -> sinapic acid + methanol [Talaromyces stipitatus]
Molecular weight: 29000 Da [Aspergillus niger]; 30000 Da [Aspergillus oryzae]; 33000 Da [Thermothelomyces heterothallicus]; 35000 Da [Talaromyces stipitatus]; 55500 Da [Piromyces sp. 'equi']; 63000 Da [Aspergillus niger]; 66000 Da [Talaromyces stipitatus]
pH optimum: 6 - 7 [Talaromyces stipitatus]; 5 [Aspergillus oryzae]; 6 [Thermothelomyces heterothallicus, Penicillium brevicompactum]; 6.7 [Piromyces sp. 'equi']
Temperature optimum: 55 - 60 [Thermothelomyces heterothallicus]; 25 °C [Penicillium brevicompactum]; 55 °C [Piromyces sp. 'equi']; 60 °C [Talaromyces stipitatus]
pI: 3 [Aspergillus niger]; 3.1 [Thermothelomyces heterothallicus]; 3.5 [Talaromyces stipitatus]; 3.6 [Aspergillus niger, Aspergillus oryzae]; 4.6 [Talaromyces stipitatus]; 5.3 [Talaromyces stipitatus]
Names used: cinnamoyl ester hydrolase [Piromyces sp. 'equi']; EstA [Piromyces sp. 'equi']; FAE [Aspergillus oryzae]; FAE-I [Aspergillus niger]; FAE-II [Aspergillus niger]; FAEA [Piromyces sp. E2]; FE [Penicillium brevicompactum]; StFAE-A [Thermothelomyces heterothallicus]; TsFaeA [Talaromyces stipitatus]; TsFaeB [Talaromyces stipitatus]; TsFaeC [Talaromyces stipitatus]

Vafiadi, C.; Topakas, E.; Nahmias, V.R.; Faulds, C.B.; Christakopoulos, P. Feruloyl esterase-catalysed synthesis of glycerol sinapate using ionic liquids mixtures (2009), J. Biotechnol., 139, 124-129.
Organisms: Aspergillus niger
Protein: faeA (O42807)
Substrates and products: sinapic acid + glycerol -> glycerol sinapate + H2O
Temperature optimum: 55 °C
Temperature range: 35-65 °C
Organic solvents: the esterification takes place in hexafluorophosphate anion-containing ionic liquids
Cloning: expression in Pichia pastoris
Names used: AnFaeA; feruloyl esterase

Kancuchi, M.; Watanabe, S.; Tsukada, T.; Atta, K.; Kakuta, T.; Koizumi, T. Purification and characteristics of feruloyl esterase from Aspergillus awamori G-2 strain (2008), J. Food Sci., 73, C458-C463.
Organisms: Aspergillus awamori, Aspergillus awamori G-2
Substrates and products: 1-naphthyl acetate + H2O -> acetic acid + 1-naphthol (highest activity) [Aspergillus awamori, Aspergillus awamori G-2]; 1-naphthyl acetate + H2O -> acetic acid + 1-naphthol (100% relative activity) [Aspergillus awamori, Aspergillus awamori G-2]; 1-naphthyl butyrate + H2O -> butyric acid + 1-naphthol (5% of the activity related to 1-naphthyl acetate) [Aspergillus awamori]; 1-naphthyl butyrate + H2O -> butyric acid + 1-naphthol (5% of the activity compared to 1-naphthyl acetate) [Aspergillus awamori]; 1-naphthyl propionate + H2O -> propionic acid + 1-naphthol (40% of the activity related to 1-naphthyl acetate) [Aspergillus awamori, Aspergillus awamori G-2]; 1-naphthyl propionate + H2O -> propionic acid + 1-naphthol (40% of the activity compared to 1-naphthyl acetate) [Aspergillus awamori]; The activity of feruloyl esterase is decreased against substrates containing more than 3 carbons; 2-naphthyl acetate does not react completely [Aspergillus awamori, Aspergillus awamori G-2]; 2-naphthyl acetate does not react completely. No adsorption of the feruloyl esterase to a cell wall. Xylan and starch do not absorb the enzyme but it is absorbed by cellulose [Aspergillus awamori, Aspergillus awamori G-2]
Inhibitors (-): Co2+ (1 mM inhibits 10% of the activity) [Aspergillus awamori]; Cu2+ (1 mM inhibits 20% of the activity) [Aspergillus awamori]; diisopropyl fluorophosphate (inhibits completely) [Aspergillus awamori]; diisopropyl fluorophosphates (inhibits feruloyl esterase activity completely) [Aspergillus awamori]; Fe2+ (1 mM inhibits 80% of the activity; inhibits 80% of the activity) [Aspergillus awamori]; Hg2+ (1 mM inhibits completely; inhibits feruloyl esterase activity completely) [Aspergillus awamori]; Mn2+ (1 mM inhibits 10% of the activity) [Aspergillus awamori]; Monoiodoacetic acid (1 mM inhibits 5% of the activity) [Aspergillus awamori]; 1 mM Ag2+, Ca2+, Mg2+, Zn2+, EDTA and SDS have no effect on activity [Aspergillus awamori]; Ni2+ (1 mM inhibits 5% of the activity) [Aspergillus awamori]; p-chloromercuribenzoic acid (1 mM inhibits 10% of the activity) [Aspergillus awamori]; phenylmethylsulfonyl fluoride (1 mM inhibits completely; inhibits feruloyl esterase activity completely) [Aspergillus awamori]
KM: 0.01 mM for 1-naphthyl acetate (in 20% N,N-dimethyl formamide, 50 mM acetate buffer, pH 5, with 0.05 ml enzyme solution, at 37°C for 10 min) [Aspergillus awamori]
Subunits: monomer (1 * 78000, SDS-PAGE, size-exclusion chromatography) [Aspergillus awamori]; monomer (1 * 78000, SDS-PAGE or gel filtration) [Aspergillus awamori]
Molecular weight: 78000 Da (size-exclusion chromatography) [Aspergillus awamori]
pH optimum: 5 [Aspergillus awamori]
pH range: 3-5 [Aspergillus awamori]
Temperature optimum: 40 °C [Aspergillus awamori]
Temperature range: 20-50 °C [Aspergillus awamori]
pH stability: The feruloyl esterase from Aspergillus awamori G-2 is more stable under the acid condition than that of the other black Aspergillus group. [Aspergillus awamori]; 3-5 [Aspergillus awamori]
Thermal stability: 20-50 °C [Aspergillus awamori]
Purification: by ion-exchange chromatography, gel filtration and ammonium sulfate precipitation [Aspergillus awamori]; precipitation, ion-exchange chromatography, size-exclusion chromatography, and HPLC chromatography [Aspergillus awamori]
Application: food industry (Aspergillus awamori is applicable to food production and Awamori production.) [Aspergillus awamori]; food industry (the enzyme shows stable activity at pH 3 and 50°C, thus the enzyme is acid tolerant, but not heat tolerant, making this enzyme useful for food production) [Aspergillus awamori]
Names used: feruloyl esterase [Aspergillus awamori]

Marmuse, L.; Asther, M.; Fabre, E.; Navarro, D.; Lesage-Meessen, L.; Asther, M.; ODonohue, M.; Fort, S.; Driguez, H. New chromogenic substrates for feruloyl esterases (2008), Org. Biomol. Chem., 6, 1208-1214.
Organisms: Aspergillus niger
Substrates and products: 2-chloro-4-nitrophenyl 5-O-feruloyl alpha-L-arabinofuranoside + H2O -> ferulic acid + 2-chloro-4-nitrophenyl-L-arabinofuranoside; 5-bromo-4-chloro-3-indolyl 5-O-coumaroyl alpha-L-arabinofuranoside + H2O -> coumaric acid + 5-bromo-4-chloro-1H-indol-3-yl-L-arabinofuranoside; 5-bromo-4-chloro-3-indolyl 5-O-feruloyl alpha-L-arabinofuranoside + H2O -> ferulic acid + 5-bromo-4-chloro-1H-indol-3-yl-L-arabinofuranoside (soluble and stable chromogenic substrates are important to devise enzyme assays that are both specific and simple to implement); methyl ferulate + H2O -> ferulic acid + methanol
Cloning: expression in Escherichia coli
Names used: FAE; feruloyl esterase

Koseki, T.; Hori, A.; Seki, S.; Murayama, T.; Shiono, Y. Characterization of two distinct feruloyl esterases, AoFaeB and AoFaeC, from Aspergillus oryzae (2009), Appl. Microbiol. Biotechnol., 83, 689-696.
Organisms: Aspergillus oryzae, Aspergillus oryzae RIB 40
Activators (+): ferulic acid release by recombinant FaeB or FaeC is increased considerably by 17.6fold and 16fold, respectively in the presence of Thermomyces lanuginosus xylanase [Aspergillus oryzae]
Subunits: x * 61000, purified recombinant FaeB, SDS-PAGE. x * 75000, purified recombinant FaeC, SDS-PAGE. x * 55000, purified recombinant FaeB and FaeC after N-deglycosylation with endo-H, SDS-PAGE [Aspergillus oryzae]
Molecular weight: 55000 Da (x * 61000, purified recombinant FaeB, SDS-PAGE. x * 75000, purified recombinant FaeC, SDS-PAGE. x * 55000, purified recombinant FaeB and FaeC after N-deglycosylation with endo-H, SDS-PAGE) [Aspergillus oryzae]; 61000 Da (x * 61000, purified recombinant FaeB, SDS-PAGE. x * 75000, purified recombinant FaeC, SDS-PAGE. x * 55000, purified recombinant FaeB and FaeC after N-deglycosylation with endo-H, SDS-PAGE) [Aspergillus oryzae]; 75000 Da (x * 61000, purified recombinant FaeB, SDS-PAGE. x * 75000, purified recombinant FaeC, SDS-PAGE. x * 55000, purified recombinant FaeB and FaeC after N-deglycosylation with endo-H, SDS-PAGE) [Aspergillus oryzae]
pH optimum: 6 (purified recombinant FaeB and FaeC) [Aspergillus oryzae]
pH range: 6-7 (purified recombinant FaeB and FaeC show more than 90% of their maximum activity) [Aspergillus oryzae]
pH stability: 3-9 (purified recombinant FaeB) [Aspergillus oryzae]; 7-10 (purified recombinant FaeC) [Aspergillus oryzae]
Thermal stability: 55 °C (purified recombinant FaeB and FaeC retain more than 90% of their activity after incubation at 55°C for 30 min. FaeC retains 40% of its activity after treatment at 65°C, whereas FaeB almost loses its activity) [Aspergillus oryzae]
Cloning: PCR product cloned into the pGEM-T Easy vector. FaeB and FaeC fragments subcloned into EcoRI-XbaI-digested pPICZalphaA expression vector. FaeB and FaeC expressed in Pichia pastoris GS115 by fusing to the Saccharomyces cerevisiae alpha-factor secretion signal peptide [Aspergillus oryzae]
Purification: FaeB and FaeC, in a two-step procedure using anion-exchange chromatography and gel filtration [Aspergillus oryzae]
Names used: FAEB [Aspergillus oryzae]; FaeC [Aspergillus oryzae]; feruloyl esterase [Aspergillus oryzae]

Koseki, T.; Fushinobu, S.; Ardiansyah, S.; Shirakawa, H.; Komai, M. Occurrence, properties, and applications of feruloyl esterases (2009), Appl. Microbiol. Biotechnol., 84, 803-810.
Organisms: Acetivibrio thermocellus, Aspergillus luchuensis, Aspergillus oryzae, Aureobasidium pullulans, Cellvibrio japonicus, Fusarium oxysporum, Neocallimastix sp., Talaromyces stipitatus, Thermothelomyces heterothallicus, Aspergillus awamori, Aspergillus nidulans, Aspergillus niger, Aspergillus tubingensis, Neurospora crassa, Orpinomyces sp. PC-2, Penicillium chrysogenum, Piromyces sp. 'equi', Piromyces sp. E2, Salmonella enterica subsp. enterica serovar Typhimurium, Talaromyces funiculosus
Protein: faeA (Q9P979) (FaeA) [Aspergillus awamori]; faeB (Q5BCF8) [Aspergillus nidulans]; faeA (O42807), faeB (Q8WZI8) [Aspergillus niger]; faeA (O42815) [Aspergillus tubingensis]; fae-1 (Q9HGR3) (Fae-I) [Neurospora crassa]; faeA (Q9P8Y0) [Orpinomyces sp. PC-2]; fae-1 (Q3V6C9) [Penicillium chrysogenum]; ESTA (Q9Y871) [Piromyces sp. 'equi']; Q870B0 [Piromyces sp. E2]; Fae1a (G2QND5) [Salmonella enterica subsp. enterica serovar Typhimurium]; FAEB (Q9HE18) [Talaromyces funiculosus]
Substrates and products: Fae-I prefers 2- and 5-O-(E)-feruloyl alpha-L-arabinofuranosides to other substrates. Fae-I does not act on acetylated xylopyranosides and arabinofuranosides. Fae-II exhibits higher specificity toward 5-O-(E)-feruloyl-alpha-L-arabinofuranoside than toward 2- and 3-O-(E)-feruloyl-alpha-L-arabinofuranosides and 2-, 3-, and 4-O-(E)-feruloyl-beta-D-xylopyranosides. FaeC exhibits a broad substrate specificity [Fusarium oxysporum]; FaeA does not exhibit any detectable lipase activity [Aspergillus awamori]; FaeA is capable of releasing 5,5'-diferulic acid from barley and wheat cell walls. FaeA exhibits higher specificity toward 5-O-(E)-feruloyl-alpha-L-arabinofuranoside than toward 2- and 3-O-(E)-feruloyl-alpha-L-arabinofuranosides and 2-, 3-, and 4-O-(E)-feruloyl-beta-D-xylopyranosides [Aspergillus niger]; FaeA shows preference to substrates with methoxy substituents [Aspergillus tubingensis]; FaeC exhibits a broad substrate specificity. FaeC readily hydrolyzes all the feruloylated xylopyranosides and arabinofuranosides, except for 3-O-(E)-feruloyl-beta-D-xylopyranoside [Talaromyces stipitatus]; XYLD esterase exhibits a broad substrate specificity [Cellvibrio japonicus]; XYLD esterase is capable of releasing 5,5'-diferulic acid from barley and wheat cell walls [Aspergillus niger]
Function: physiological function (FaeA is a type A enzyme) [Aspergillus awamori]
Expression: up-regulated (expression of EstA is controlled by the XlnR transcriptional activator) [Aspergillus niger]
Molecular weight: 23000 Da [Salmonella enterica subsp. enterica serovar Typhimurium]; 24000 Da (FAE-II) [Neocallimastix sp.]; 27000 Da (FAE-II) [Fusarium oxysporum]; 29000 Da (FAE-II) [Aspergillus niger]; 30000 Da (FAE) [Aspergillus oryzae]; 31000 Da (FAE-I) [Fusarium oxysporum]; 32000 Da (FaeD-3.544) [Neurospora crassa]; 33000 Da (FAE-A) [Thermothelomyces heterothallicus]; 35000 Da (FAEA) [Aspergillus awamori]; 35000 Da (FAE-I) [Neurospora crassa]; 35000 Da (FaeA and FaeB) [Talaromyces stipitatus]; 36000 Da [Aspergillus niger, Aspergillus tubingensis]; 53000 Da [Talaromyces funiculosus]; 55500 Da [Piromyces sp. 'equi']; 61000 Da (FaeB) [Aspergillus oryzae]; 62000 Da [Penicillium chrysogenum]; 62000 Da (FaeC-12213) [Fusarium oxysporum]; 63000 Da (FAE-I) [Aspergillus niger]; 66000 Da (FaeC) [Talaromyces stipitatus]; 69000 Da (FAE-I) [Neocallimastix sp.]; 74000 Da [Aspergillus niger]; 75000 Da (FaeC) [Aspergillus oryzae]; 76000 Da [Aspergillus niger]; 130000 Da (FaeB) [Aspergillus nidulans]; 210000 Da [Aureobasidium pullulans]
pH optimum: 4.5-6 (FAE) [Aspergillus oryzae]; 5 [Aspergillus niger, Aspergillus tubingensis]; 5 (FaeA) [Aspergillus awamori]; 5.5-6.8 (FAE-I) [Neocallimastix sp.]; 6-7 [Penicillium chrysogenum]; 6-7 (FaeC) [Talaromyces stipitatus]; 6 [Aspergillus niger, Salmonella enterica subsp. enterica serovar Typhimurium]; 6 (FAE-A) [Thermothelomyces heterothallicus]; 6 (FAE-I) [Neurospora crassa]; 6 (FaeB) [Aspergillus oryzae]; 6 (FaeC) [Aspergillus oryzae]; 6 (FaeC-12213) [Fusarium oxysporum]; 6.4-7.6 (FAE-II) [Neocallimastix sp.]; 6.7 [Aureobasidium pullulans, Piromyces sp. 'equi']; 7 (Fae-I and Fae-II) [Fusarium oxysporum]; 7 (FaeB) [Aspergillus nidulans]
Temperature optimum: 45 °C (Fae-II) [Fusarium oxysporum]; 45 °C (FaeA) [Aspergillus awamori]; 45 °C (FaeB) [Aspergillus nidulans]; 50 °C [Aspergillus niger, Penicillium chrysogenum]; 50 °C (FAE) [Aspergillus oryzae]; 50-60 °C [Piromyces sp. 'equi']; 55 °C [Salmonella enterica subsp. enterica serovar Typhimurium]; 55 °C (Fae-I) [Fusarium oxysporum, Neurospora crassa]; 55-60 °C (Fae-A) [Thermothelomyces heterothallicus]; 60 °C [Aureobasidium pullulans, Aspergillus niger, Aspergillus tubingensis]; 60 °C (FaeC) [Talaromyces stipitatus]; 65 °C (FaeC-12213) [Fusarium oxysporum]
pH stability: 3-7 (FAE) [Aspergillus oryzae]; 3-9 (FaeB) [Aspergillus oryzae]; 4-11 (FaeA) [Aspergillus awamori]; 4-11 (FaeC-12213) [Fusarium oxysporum]; 4-9.5 (FaeB) [Aspergillus nidulans]; 5-7 (Fae-A) [Thermothelomyces heterothallicus]; 6-10 [Salmonella enterica subsp. enterica serovar Typhimurium]; 6-7.5 (Fae-I) [Neurospora crassa]; 7-9 (Fae-I and Fae-II) [Fusarium oxysporum]; 7-10 (FaeC) [Aspergillus oryzae]
Thermal stability: 30 °C (Fae-I) [Fusarium oxysporum]; 45 °C (Fae-II and FaeC-12213) [Fusarium oxysporum]; 45 °C (FaeB) [Aspergillus nidulans]; 50 °C [Aspergillus niger]; 50 °C (Fae-A) [Thermothelomyces heterothallicus]; 50 °C (FaeA) [Aspergillus awamori]; 60 °C [Salmonella enterica subsp. enterica serovar Typhimurium]
Crystal structure: EstA [Aspergillus niger]; FAE domains, such as XynY and XynZ of the cellulosomal proteins [Acetivibrio thermocellus]
Cloning: a chimeric enzyme comprising FaeA from Aspergillus awamori and family 42 carbohydrate-binding module from glycoside hydrolase family 54 alpha-L-arabinofuranosidase of Aspergillus kawachii [Aspergillus awamori]; chimeric enzyme associating FAEA and a dockerin from Clostridium thermocellum expressed in Aspergillus niger [Aspergillus niger]; putative FAE encoding genes cloned and expressed in Pichia pastoris [Aspergillus oryzae]
Names used: cinnAE [Aspergillus niger]; cinnamic acid esterase [Aspergillus niger]; Cinnamoyl esterase [Aspergillus niger]; EstA [Aspergillus niger, Piromyces sp. 'equi']; FA esterase [Aspergillus niger, Aspergillus oryzae, Talaromyces stipitatus, Fusarium oxysporum, Aspergillus luchuensis, Aureobasidium pullulans, Thermothelomyces heterothallicus, Acetivibrio thermocellus, Neocallimastix sp., Cellvibrio japonicus, Neurospora crassa, Aspergillus awamori, Salmonella enterica subsp. enterica serovar Typhimurium, Talaromyces funiculosus, Piromyces sp. 'equi', Aspergillus nidulans, Aspergillus tubingensis, Piromyces sp. E2, Penicillium chrysogenum, Orpinomyces sp. PC-2]; FAE [Aspergillus niger, Aspergillus oryzae, Talaromyces stipitatus, Fusarium oxysporum, Aspergillus luchuensis, Aureobasidium pullulans, Thermothelomyces heterothallicus, Acetivibrio thermocellus, Neocallimastix sp., Cellvibrio japonicus, Neurospora crassa, Aspergillus awamori, Salmonella enterica subsp. enterica serovar Typhimurium, Talaromyces funiculosus, Piromyces sp. 'equi', Aspergillus nidulans, Aspergillus tubingensis, Piromyces sp. E2, Penicillium chrysogenum, Orpinomyces sp. PC-2]; Fae-1 [Penicillium chrysogenum]; FAE-A [Thermothelomyces heterothallicus, Acetivibrio thermocellus]; FAE-I [Aspergillus niger, Fusarium oxysporum, Neocallimastix sp., Neurospora crassa]; FAE-II [Aspergillus niger, Fusarium oxysporum, Neocallimastix sp.]; FAE-III [Aspergillus niger]; FAEA [Talaromyces stipitatus, Fusarium oxysporum, Aspergillus awamori, Aspergillus niger, Aspergillus tubingensis, Piromyces sp. E2, Orpinomyces sp. PC-2]; FAEB [Aspergillus oryzae, Talaromyces stipitatus, Fusarium oxysporum, Thermothelomyces heterothallicus, Acetivibrio thermocellus, Aspergillus niger, Talaromyces funiculosus, Aspergillus nidulans]; FaeC [Aspergillus oryzae, Talaromyces stipitatus, Fusarium oxysporum, Salmonella enterica subsp. enterica serovar Typhimurium]; FaeD-3.544 [Neurospora crassa]; FeE [Aureobasidium pullulans]; feruloyl esterase [Aspergillus niger, Aspergillus oryzae, Talaromyces stipitatus, Fusarium oxysporum, Aspergillus luchuensis, Aureobasidium pullulans, Thermothelomyces heterothallicus, Acetivibrio thermocellus, Neocallimastix sp., Cellvibrio japonicus, Neurospora crassa, Aspergillus awamori, Salmonella enterica subsp. enterica serovar Typhimurium, Talaromyces funiculosus, Piromyces sp. 'equi', Aspergillus nidulans, Aspergillus tubingensis, Piromyces sp. E2, Penicillium chrysogenum, Orpinomyces sp. PC-2]; XYLD esterase [Aspergillus niger, Cellvibrio japonicus]

Koseki, T.; Mochizuki, K.; Kisara, H.; Miyanaga, A.; Fushinobu, S.; Murayama, T.; Shiono, Y. Characterization of a chimeric enzyme comprising feruloyl esterase and family 42 carbohydrate-binding module (2010), Appl. Microbiol. Biotechnol., 86, 155-161.
Organisms: Aspergillus awamori, Aspergillus awamori NBRC4033
Substrates and products: alpha-naphthyl butyrate + H2O -> alpha-naphthol + butyrate [Aspergillus awamori, Aspergillus awamori NBRC4033]; arabinoxylan + H2O -> ferulic acid + ? (CBM42 binds to the arabinofuranose-containing side chain moiety of arabinoxylan. Release of ferulic acid from insoluble arabinoxylan by the chimeric enzyme is approximately 4fold higher than that achieved by FaeA alone after an incubation of 12 h. Chimeric enzyme and xylanase act synergistically for the degradation of arabinoxylan. Arabinoxylan degradation by xylanase is significant when arabinoxylan is pretreated with Aspergillus kawachii family 54 arabinofuranosidase (Abf54), FaeA, and chimeric FaeA-CBM42 than when it is not) [Aspergillus awamori, Aspergillus awamori NBRC4033]; methyl caffeate + H2O -> caffeic acid + methanol [Aspergillus awamori, Aspergillus awamori NBRC4033]; methyl ferulate + H2O -> ferulic acid + methanol [Aspergillus awamori, Aspergillus awamori NBRC4033]; methyl p-coumarate + H2O -> p-coumaric acid + methanol [Aspergillus awamori, Aspergillus awamori NBRC4033]; methyl sinapate + H2O -> sinapic acid + methanol [Aspergillus awamori]
Specific activity: 0.098 micromol/min/nmol, native enzyme with methyl ferulate as substrate, at 37°C. 0.17 micromol/min/nmol, chimeric enzyme with methyl ferulate as substrate, at 37°C [Aspergillus awamori]
Subunits: x * 53000, chimeric enzyme, SDS-PAGE. x * 35000, native enzyme, SDS-PAGE [Aspergillus awamori]
Molecular weight: 35000 Da (x * 53000, chimeric enzyme, SDS-PAGE. x * 35000, native enzyme, SDS-PAGE) [Aspergillus awamori]; 53000 Da (x * 53000, chimeric enzyme, SDS-PAGE. x * 35000, native enzyme, SDS-PAGE) [Aspergillus awamori]
pH stability: 3-11 (the chimeric enzyme does not degrade after an incubation of 12 h at room temperature) [Aspergillus awamori]
Thermal stability: 45-50 °C (native and chimeric enzymes retain more than 90% of their activity after incubation at 45°C and 50°C for 30 min, respectively) [Aspergillus awamori]; 55 °C (after incubation at 55°C, the chimeric enzyme retains 40% of its activity, whereas, the native enzyme almost loses its activity) [Aspergillus awamori]
Cloning: chimeric gene of FaeA and Aspergillus kawachii family 42 carbohydrate-binding module (CBM42) cloned in pPICZalphaC vector. Native and chimeric enzyme comprising FaeA-CBM42 and the Saccharomyces cerevisiae alpha-factor secretion signal peptide expressed in Pichia pastoris strain GS115 [Aspergillus awamori]
Purification: native and chimeric enzyme, by anion-exchange chromatography and gel filtration [Aspergillus awamori]
Application: biotechnology (chimeric enzyme FaeA/Aspergillus kawachii family 42 carbohydrate-binding module as an innovative enzymatic tool for biotechnological applications and biotransformation of plant biomass) [Aspergillus awamori]
Names used: FAEA [Aspergillus awamori]; feruloyl esterase [Aspergillus awamori]

Abokitse, K.; Wu, M.; Bergeron, H.; Grosse, S.; Lau, P.C. Thermostable feruloyl esterase for the bioproduction of ferulic acid from triticale bran (2010), Appl. Microbiol. Biotechnol., 87, 195-203.
Organisms: Caldanaerobacter subterraneus subsp. tengcongensis, Caldanaerobacter subterraneus subsp. tengcongensis DSM 15242 / JCM 11007 / NBRC 100824 / MB4
Substrates and products: feruloylated oligosaccharide + H2O -> ferulic acid + oligosaccharide (ferulic acid is released from feruloylated oligosaccharides prepared from triticale bran. Recovery of 68 mg ferulic acid/100 g triticale bran by a 30% release of the total ferulic acid from triticale bran within a 5 h incubation period. Trichoderma viride xylanase combined with FAE can release 29.2 mg/100 g material) [Caldanaerobacter subterraneus subsp. tengcongensis]; methyl caffeate + H2O -> caffeic acid + methanol (poor substrate) [Caldanaerobacter subterraneus subsp. tengcongensis, Caldanaerobacter subterraneus subsp. tengcongensis DSM 15242 / JCM 11007 / NBRC 100824 / MB4]; methyl ferulate + H2O -> ferulic acid + methanol [Caldanaerobacter subterraneus subsp. tengcongensis, Caldanaerobacter subterraneus subsp. tengcongensis DSM 15242 / JCM 11007 / NBRC 100824 / MB4]; methyl p-coumarate + H2O -> p-coumaric acid + methanol [Caldanaerobacter subterraneus subsp. tengcongensis]; methyl sinapate + H2O -> sinapic acid + methanol [Caldanaerobacter subterraneus subsp. tengcongensis]; methyl syringate + H2O -> ? + methanol (poor substrate) [Caldanaerobacter subterraneus subsp. tengcongensis]; methyl vanillate + H2O -> ? + methanol (poor substrate) [Caldanaerobacter subterraneus subsp. tengcongensis]; p-nitrophenyl acetate + H2O -> p-nitrophenol + acetic acid [Caldanaerobacter subterraneus subsp. tengcongensis, Caldanaerobacter subterraneus subsp. tengcongensis DSM 15242 / JCM 11007 / NBRC 100824 / MB4]; p-nitrophenyl butyrate + H2O -> p-nitrophenol + butyric acid [Caldanaerobacter subterraneus subsp. tengcongensis, Caldanaerobacter subterraneus subsp. tengcongensis DSM 15242 / JCM 11007 / NBRC 100824 / MB4]; p-nitrophenyl caprylate + H2O -> p-nitrophenol + caprylate [Caldanaerobacter subterraneus subsp. tengcongensis]; p-nitrophenyl myristate + H2O -> p-nitrophenol + myristate [Caldanaerobacter subterraneus subsp. tengcongensis]; p-nitrophenyl palmitate + H2O -> p-nitrophenol + palmitate [Caldanaerobacter subterraneus subsp. tengcongensis, Caldanaerobacter subterraneus subsp. tengcongensis DSM 15242 / JCM 11007 / NBRC 100824 / MB4]
KM: 0.16 mM for methyl p-coumarate (at 65°C, in 50 mM sodium phosphate buffer, pH 8.0) [Caldanaerobacter subterraneus subsp. tengcongensis]; 0.29 mM for methyl sinapate (at 65°C, in 50 mM sodium phosphate buffer, pH 8.0) [Caldanaerobacter subterraneus subsp. tengcongensis]; 0.32 mM for methyl ferulate (at 65°C, in 50 mM sodium phosphate buffer, pH 8.0) [Caldanaerobacter subterraneus subsp. tengcongensis]
kcat: 0.22 s-1 for methyl p-coumarate (at 65°C, in 50 mM sodium phosphate buffer, pH 8.0) [Caldanaerobacter subterraneus subsp. tengcongensis]; 0.28 s-1 for methyl ferulate (at 65°C, in 50 mM sodium phosphate buffer, pH 8.0) [Caldanaerobacter subterraneus subsp. tengcongensis]; 0.28 s-1 for methyl sinapate (at 65°C, in 50 mM sodium phosphate buffer, pH 8.0) [Caldanaerobacter subterraneus subsp. tengcongensis]
Specific activity: with 5 mM methyl syringate as substrate only traces, at 65°C, in 50 mM sodium phosphate buffer, pH 8.0 [Caldanaerobacter subterraneus subsp. tengcongensis]; 0.0004 µmol/min/mg (with 1 mM p-nitrophenyl palmitate as substrate, at 25°C, in 50 mM sodium phosphate buffer, pH 8.0) [Caldanaerobacter subterraneus subsp. tengcongensis]; 0.03 µmol/min/mg (with 5 mM methyl vanillate as substrate, at 65°C, in 50 mM sodium phosphate buffer, pH 8.0) [Caldanaerobacter subterraneus subsp. tengcongensis]; 0.05 µmol/min/mg (with 5 mM methyl caffeate as substrate, at 65°C, in 50 mM sodium phosphate buffer, pH 8.0) [Caldanaerobacter subterraneus subsp. tengcongensis]; 0.426 µmol/min/mg (with 5 mM methyl p-coumarate as substrate, at 65°C, in 50 mM sodium phosphate buffer, pH 8.0) [Caldanaerobacter subterraneus subsp. tengcongensis]; 0.456 µmol/min/mg (with 5 mM methyl ferulate as substrate, at 65°C, in 50 mM sodium phosphate buffer, pH 8.0) [Caldanaerobacter subterraneus subsp. tengcongensis]; 0.462 µmol/min/mg (with feruloylated oligosaccharides as substrate, in 50 mM sodium phosphate buffer, pH 8.0) [Caldanaerobacter subterraneus subsp. tengcongensis]; 0.511 µmol/min/mg (with 5 mM methyl sinapate as substrate, at 65°C, in 50 mM sodium phosphate buffer, pH 8.0) [Caldanaerobacter subterraneus subsp. tengcongensis]; 1.7 µmol/min/mg (with 1 mM p-nitrophenyl myristate as substrate, at 25°C, in 50 mM sodium phosphate buffer, pH 8.0) [Caldanaerobacter subterraneus subsp. tengcongensis]; 10.5 µmol/min/mg (with 1 mM p-nitrophenyl caprylate as substrate, at 25°C, in 50 mM sodium phosphate buffer, pH 8.0) [Caldanaerobacter subterraneus subsp. tengcongensis]; 18.5 µmol/min/mg (with 1 mM p-nitrophenyl acetate as substrate, at 25°C, in 50 mM sodium phosphate buffer, pH 8.0) [Caldanaerobacter subterraneus subsp. tengcongensis]; 36 µmol/min/mg (with 1 mM p-nitrophenyl butyrate as substrate, at 25°C, in 50 mM sodium phosphate buffer, pH 8.0) [Caldanaerobacter subterraneus subsp. tengcongensis]
Subunits: monomer (1 * 33000, SDS-PAGE, purified enzyme) [Caldanaerobacter subterraneus subsp. tengcongensis]
Molecular weight: 29100 Da (sequence analysis) [Caldanaerobacter subterraneus subsp. tengcongensis]; 33000 Da (1 * 33000, SDS-PAGE, purified enzyme) [Caldanaerobacter subterraneus subsp. tengcongensis]; 36000 Da (native enzyme) [Caldanaerobacter subterraneus subsp. tengcongensis]
pH optimum: 8 (purified enzyme, in 50 mM Britton and Robinson's universal buffer) [Caldanaerobacter subterraneus subsp. tengcongensis]
Thermal stability: 75-80 °C (at 75°C retains at least 95% of its original activity for over 80 min. At 80°C, its half-life is 50 min, rendering FAE a highly thermostable protein) [Caldanaerobacter subterraneus subsp. tengcongensis]
Cloning: 777-bp DNA fragment digested with EcoRI and PstI and ligated into the corresponding sites of the IPTG-inducible plasmid pKK223-3, transformed into Escherichia coli strain JM109 and expressed from pKTtFAE vector [Caldanaerobacter subterraneus subsp. tengcongensis]
Purification: to apparent homogeneity by centrifugation, ammonium sulfate precipitation, ultrafiltration and gel filtration, 30.5fold with a yield of 9% [Caldanaerobacter subterraneus subsp. tengcongensis]
Application: industry (bioproduction of ferulic acid from triticale bran by alkaline and thermostable FAE) [Caldanaerobacter subterraneus subsp. tengcongensis]
Names used: FAE [Caldanaerobacter subterraneus subsp. tengcongensis]; feruloyl esterase [Caldanaerobacter subterraneus subsp. tengcongensis]

Kheder, F.; Delaunay, S.; Abo-Chameh, G.; Paris, C.; Muniglia, L.; Girardin, M. Production and biochemical characterization of a type B ferulic acid esterase from Streptomyces ambofaciens (2009), Can. J. Microbiol., 55, 729-738.
Organisms: no activity in Streptomyces lividans, no activity in Streptomyces lividans TK24, no activity in Streptomyces pristinaespiralis, no activity in Streptomyces pristinaespiralis Pr11, Streptomyces ambofaciens
Protein: strain ATCC 23877 [Streptomyces ambofaciens]
Substrates and products: methyl cinnamate + H2O -> cinnamic acid + methanol (highest activity) [Streptomyces ambofaciens]; methyl ferulate + H2O -> ferulic acid + methanol (highest activity) [Streptomyces ambofaciens]; methyl p-coumarate + H2O -> p-coumaric acid + methanol (highest activity) [Streptomyces ambofaciens]; no activity with butyl cinnamate, methyl caffeate, methyl sinapate, methyl vanillate and methyl syringate [Streptomyces ambofaciens]
Specific activity: 40 µmol/min/mg (with destarched maize bran (1%) as the carbon source, at pH 6.5 and 40°C) [Streptomyces ambofaciens]; 40 µmol/min/mg (with rape cattle cake (1%) as the carbon source, at pH 6.5 and 40°C) [Streptomyces ambofaciens]; 60 µmol/min/mg (with destarched wheat bran (1%) as the carbon source and in the presence of 0.17 g/L ferulic acid, at pH 6.5 and 40°C) [Streptomyces ambofaciens]; 100 µmol/min/mg (FAE activity decreases up to 24 h of culture and is maintained at 0.1 mU/mg protein with destarched wheat bran (1%) as the carbon source, at pH 6.5 and 40°C) [Streptomyces ambofaciens]; 160 µmol/min/mg (with methyl cinnamate as substrate, at pH 6.5 and 40°C) [Streptomyces ambofaciens]; 200 µmol/min/mg (with destarched wheat bran (1%) as the carbon source and in the presence of 0.03 g/L ferulic acid, at pH 6.5 and 40°C) [Streptomyces ambofaciens]; 200 µmol/min/mg (with methyl ferulate as substrate, at pH 6.5 and 40°C) [Streptomyces ambofaciens]; 210 µmol/min/mg (with oat spelt xylan (1%) as the carbon source, at pH 6.5 and 40°C) [Streptomyces ambofaciens]; 220 µmol/min/mg (with destarched wheat bran (1%) as the carbon source or ethyl cinnamate as substrate, at pH 6.5 and 40°C) [Streptomyces ambofaciens]; 300 µmol/min/mg (with methyl p-coumarate as substrate, at pH 6.5 and 40°C) [Streptomyces ambofaciens]; 600 µmol/min/mg (after 14 h of culture with destarched wheat bran (1%) as the carbon source, at pH 6.5 and 40°C) [Streptomyces ambofaciens]; 800 µmol/min/mg (3.6fold purified enzyme) [Streptomyces ambofaciens]
Expression: down-regulated (no FAE activity in the presence of 0.1% ethyl ferulate in the culture medium. Low FAE activity in the absence of lignocellulosic substrate, maybe due to a constitutive synthesis of the FAE) [Streptomyces ambofaciens]; induction of the FAE synthesis is not related to the ferulic acid content in the substrate used [Streptomyces ambofaciens]; up-regulated (maximal level of activity in the presence of destarched wheat bran as the sole carbon source. 1% (m/v) of destarched wheat bran is the optimal concentration to induce its production. With this inducer, no ferulic acid dimers are released from the cell wall by the produced FAE. Destarched maize bran is capable of inducing the synthesis of a small amount of FAE. Maximal level of activity in the presence of oat spelt xylan as the sole carbon source. Rape cattle cake (Brassica napus), which does not contain esterified ferulic acid, is capable of inducing the synthesis of a small amount of FAE. With beet pectins or with white dextrins, FAE activity is detected when a drop of culture supernatant is deposited on the agar medium containing ethyl ferulate, but this activity is too weak to be quantified) [Streptomyces ambofaciens]
Subunits: x * 43000, SDS-PAGE, partially purified enzyme [Streptomyces ambofaciens]
Molecular weight: 43000 Da (x * 43000, SDS-PAGE, partially purified enzyme) [Streptomyces ambofaciens]
pH optimum: 7 (purified enzyme) [Streptomyces ambofaciens]
pH range: 5-9 (purified enzyme) [Streptomyces ambofaciens]
Temperature optimum: 40 °C (purified enzyme) [Streptomyces ambofaciens]
Temperature range: 20-60 °C (purified enzyme) [Streptomyces ambofaciens]
Thermal stability: 37 °C (after 2 h at 37°C, the FAE specific activity is 60% reduced) [Streptomyces ambofaciens]
Purification: partially purified by 50% ammonium sulfate precipitation and dialysis, 3.6fold with a yield of 25% [Streptomyces ambofaciens]
Names used: FAE [Streptomyces ambofaciens]; ferulic acid esterase [Streptomyces ambofaciens]